7-(3-amino-2,5-dihydroxyphenyl)-7-hydroxy-2,6-dimethyl-3,5-dioxoheptanoyl-[streptovaricin PKS] (cpd48964) in ModelSEED biochemistry

formula C29H43N4O14PR2S, charge 0; SMILES *[NH2+][C@@H](COP(=O)([O-])OCC(C)(C)[C@@H](O)C(=O)NCCC(=O)NCCSC(=O)C(C)C(=O)CC(=O)C(C)C(O)c1cc(O)cc(N)c1O)C(*)=O

MetaCyc Tetraketide-OH-Streptovaricin-PKS

Formed in:
- NADPH + O2 + H+ + a tetraketide-[streptovaricin PKS] <=> H2O + NADP + 7-(3-amino-2,5-dihydroxyphenyl)-7-hydroxy-2,6-dimethyl-3,5-dioxoheptanoyl-[streptovaricin PKS] (rxn58109)
Consumed in:
- Acceptor + 7-(3-amino-2,5-dihydroxyphenyl)-7-hydroxy-2,6-dimethyl-3,5-dioxoheptanoyl-[streptovaricin PKS] <=> Donor-H2 + 7-(5-amino-3,6-dioxocyclohexa-1,4-dien-1-yl)-7-hydroxy-2,6-dimethyl-3,5-dioxoheptanoyl-[streptovaricin PKS] (rxn57494)